Target: WNK4
Organism: Homo sapiens
Identifier: Q96J92
Protein name: Serine/threonine-protein kinase WNK4

Regulation collected from pathway and interaction resources:
KLHL3 (Kelch-like protein 3) inhibits WNK4 [BioGRID, ELM, HINT, Lit-BM-17, SIGNOR; PMID 26435498, 37285722, 23838290, 24641320, 23453970, 23665031, 23962426, 25313067, 26286618, 23576762, 26349538]
SGK1 (Serine/threonine-protein kinase Sgk1) activates (majority of sources) or inhibits WNK4 [Kinexus, PhosphoSite, REACH, RLIMS-P, SIGNOR, Sparser, Wang, iPTMnet; PMID 17360471, 19706464, 23054253, 23673010, 21248166, 24535442, 25805816, 26491696, 27517916, 28493961, 29352074]
CUL3+RBX1+SKP1 complex inhibits WNK4 [SIGNOR; PMID 23453970, 23838290]
KLHL2 (Kelch-like protein 2) inhibits WNK4 [ELM, HINT, Lit-BM-17, SIGNOR; PMID 23838290, 24641320]
MAPKAPK2 (MAP kinase-activated protein kinase 2) acts on WNK4 [PhosphoSite, REACH, Sparser, iPTMnet; PMID 26732173]
SRC (Proto-oncogene tyrosine-protein kinase Src) inhibits WNK4 [PhosphoSite, SIGNOR, iPTMnet; PMID 25805816]
WNK1 (Serine/threonine-protein kinase WNK1) inhibits WNK4 [Kinexus, Wang; PMID 15883153]
WNK4 (Serine/threonine-protein kinase WNK4) inhibits WNK4 [SIGNOR; PMID 25542968]
ESR1 (Estrogen receptor) represses transcription of WNK4 [ExTRI, NTNU.Curated; PMID 20943203]
FOSB+JUN complex induces transcription of WNK4 [ExTRI, NTNU.Curated; PMID 20943203]
FOSB+JUNB complex induces transcription of WNK4 [ExTRI, NTNU.Curated; PMID 20943203]
FOSB+JUND complex induces transcription of WNK4 [ExTRI, NTNU.Curated; PMID 20943203]
FOSL1+JUN complex induces transcription of WNK4 [ExTRI, NTNU.Curated; PMID 20943203]
FOSL1+JUNB complex induces transcription of WNK4 [ExTRI, NTNU.Curated; PMID 20943203]
FOSL1+JUND complex induces transcription of WNK4 [ExTRI, NTNU.Curated; PMID 20943203]
FOSL2+JUN complex induces transcription of WNK4 [ExTRI, NTNU.Curated; PMID 20943203]
FOSL2+JUNB complex induces transcription of WNK4 [ExTRI, NTNU.Curated; PMID 20943203]
FOSL2+JUND complex induces transcription of WNK4 [ExTRI, NTNU.Curated; PMID 20943203]
FOS+JUN complex induces transcription of WNK4 [ExTRI, NTNU.Curated; PMID 20943203]
FOS+JUNB complex induces transcription of WNK4 [ExTRI, NTNU.Curated; PMID 20943203]
FOS+JUND complex induces transcription of WNK4 [ExTRI, NTNU.Curated; PMID 20943203]
GATA1 (Erythroid transcription factor) induces transcription of WNK4 [ExTRI, NTNU.Curated; PMID 18793746]
JUN complex induces transcription of WNK4 [ExTRI, NTNU.Curated; PMID 20943203]
JUN (Transcription factor Jun) induces transcription of WNK4 [NTNU.Curated; PMID 20943203]
JUNB complex induces transcription of WNK4 [ExTRI, NTNU.Curated; PMID 20943203]
JUNB+JUND complex induces transcription of WNK4 [ExTRI, NTNU.Curated; PMID 20943203]
JUND complex induces transcription of WNK4 [ExTRI, NTNU.Curated; PMID 20943203]
JUN+JUNB complex induces transcription of WNK4 [ExTRI, NTNU.Curated; PMID 20943203]
JUN+JUND complex induces transcription of WNK4 [ExTRI, NTNU.Curated; PMID 20943203]
hsa-miR-296 targets the mRNA of WNK4 [miRTarBase; PMID 20561597]
Phosphorylation at Ser335 by WNK4 [PhosphoSite, SIGNOR; PMID 25542968]; WNK1 [KEA; PMID 15883153]
Phosphorylation at Ser575 by MAPKAPK2 [PhosphoSite, REACH, Sparser; PMID 26732173]; MAPKAPK5 [PhosphoSite]; MAPKAPK3 [PhosphoSite]
Phosphorylation at Tyr1113 by SRC [PhosphoSite, SIGNOR; PMID 25805816]
Phosphorylation at Tyr1115 by SRC [PhosphoSite, SIGNOR; PMID 25805816]
Phosphorylation at Tyr1164 by SRC [PhosphoSite, SIGNOR; PMID 25805816]
Phosphorylation at Ser1190 by SGK1 [KEA, PhosphoSite, REACH, RLIMS-P, SIGNOR, Sparser; PMID 17360471, 19706464, 21248166, 24535442, 26491696, 27517916, 28493961, 29352074]
Phosphorylation at Ser1201 by SGK1 [PhosphoSite, SIGNOR; PMID 23054253]
Phosphorylation at Ser1217 by SGK1 [PhosphoSite, REACH, RLIMS-P, SIGNOR, Sparser; PMID 21248166, 25805816, 27517916, 29352074]
Binding partners, no direction known: BCL6 [HPRD, SPIKE; PMID 16147992, 17145710]

Intercellular roles and location: intracellular, ion channel, receptor, tight junction, transmembrane, transporter